EC 2.2.1.6: acetolactate synthase (BRENDA) (part 18 of 20)
Reaction: 2 pyruvate = 2-acetolactate + CO2

pH range:
- 4.5-10.5 (activity range, overview); Thermotoga maritima [Eram 2015]
- 5-10 (pH 6.5: about 40% of maximal activity, pH 10.0: about 65% of maximal activity, pH profile); Bacillus anthracis [Choi 2007b]
- 5-7 (more than 50% activity between pH 5.0 and 7.0); Bacillus subtilis [Sommer 2015]
- 5-9 (activity range, overview); Bacillus subtilis [Sommer 2015]
- 5.5-8; Zea mays [Singh 1988b]
- 5.5-8 (more than 50% between pH 5.5 and 8.0); Thermotoga maritima [Eram 2015]
- 5.5-8 (pH 5.5: about 80% of maximal activity, pH 8.0: about 55% of maximal activity, AHAS I); Zea mays [Singh 1988a]
- 6-6.9 (pH 6.0: about 50% of maximal activity, pH 6.9: about 30% of maximal activity); Schizosaccharomyces pombe [McDonald 1973]
- 6-7.5 (pH 6.0: about 25% of maximal activity, pH 7.5: about 65% of maximal activity); Saccharomyces cerevisiae [Poulsen 1989]
- 6-7.5 (the enzyme exhibits more than 60% activity in the range of pH 5.5-7.5); Bacillus licheniformis [Huo 2018]
- 6-8; Enterobacter cloacae [Kaushal 2003]
- 6-8 (pH 6.0: about 55% of maximal activity, pH 8.0: about 50% of maximal activity); Bacillus subtilis [Holtzclaw 1975]
- 6.5-7.5 (about 60% of maximal activity at pH 6.5 and pH 7.5, AHAS II); Zea mays [Singh 1988a]

Temperature optimum:
- 22 °C (assay at room temperature); Escherichia coli [Yu 2007]
- 25 °C (assay at); Escherichia coli, Yersinia pseudotuberculosis [Vinogradov 2005, Lehwald 2010]
- 25-30 °C (assay at); Azoarcus sp. [Loschonsky 2014a]
- 30 °C (assay at); Saccharomyces cerevisiae, Oryza sativa, Azoarcus sp., Arabidopsis thaliana, Poa annua [Lee 2006, Kawai 2007, Loschonsky 2014b, Loschonsky 2014c, Brosnan 2016]
- 35-40 °C; Haloferax volcanii [Vyazmensky 2000]
- 37 °C; Enterobacter cloacae, Bacillus anthracis, Escherichia coli, Enterococcus faecalis, Brassica napus [Kaushal 2003, Choi 2007b, Pham 2010, Lee 2013b, Hu 2015]
- 37 °C (assay at); Escherichia coli, Brassica rapa subsp. oleifera, Mycobacterium tuberculosis, Nicotiana tabacum, Haemophilus influenzae, Bacillus subtilis, Haloferax volcanii, Enterococcus faecalis, Helianthus annuus [Vinogradov 2006, Wang 2007, Choi 2006, Karim 2006, Choi 2005, Choi 2007a, Wiegeshoff 2007, Vyazmensky 2000, Baig 2013, Baig 2014, Lee 2015, Ochogavia 2014]
- 37 °C (at pH 6.5); Bacillus licheniformis [Huo 2018]
- 37 °C (recombinant enzyme); Enterococcus faecalis [Lee 2013b]
- 37 °C (standard assay at); Nicotiana tabacum [Kim 2005]
- 40 °C; Claviceps purpurea [Maier 1989]
- 46-50 °C; Zea mays [Singh 1988b]
- 50 °C; Euglena gracilis, Bacillus subtilis [Oda 1982, Sommer 2015]
- 55 °C; Geobacillus stearothermophilus [Porat 2004]
- 60 °C (recombinant enzyme in a coupled acetaldehyde-forming assay with enzyme TtALDH); Thermus thermophilus [Cheng 2016]
- 70 °C; Thermus aquaticus [Chin 1973]
- 75 °C; Bacillus sp. (in: Bacteria) [Chin 1973]
- 75-78 °C; Pyrococcus furiosus [Nguyen 2016]
- 85 °C; Thermotoga maritima, Pyrococcus furiosus [Eram 2015, Nguyen 2016]

Temperature range:
- incubation at either 70 or 80°C results in enhanced activity with the highest activity achieved after 1 h of incubation, longer treatments result in reduced activity; Thermotoga maritima [Eram 2015]
- 10-50 °C (30°C: about 50% of maximal activity, 50°C: about 65% of maximal activity, temperature profile); Bacillus anthracis [Choi 2007b]
- 20-50 °C (the enzyme shows more than 50% activity between 20 and 50°C. The activity at 60°C is less than 40% and then completely decreases at 70-80°C); Bacillus licheniformis [Huo 2018]
- 20-65 °C (activity range, overview); Bacillus subtilis [Sommer 2015]
- 25-45 °C (activity can be detected between 25 and 45°C, with the 3540°C range being optimal. A rapid loss in catalytic activity is observed above 45°C); Haloferax volcanii [Vyazmensky 2000]
- 30-40 °C; Enterobacter cloacae [Kaushal 2003]
- 50-100 °C (activity range, overview); Thermotoga maritima [Eram 2015]
- 60-95 °C (assay activity range); Pyrococcus furiosus [Nguyen 2016]

pI:
- 4.6 (isoelectric focusing, isoform ALS I); Hordeum vulgare [Yoon 2003b]
- 5.3 (isoelectric focusing, isoform ALS I); Hordeum vulgare [Yoon 2003b]

pH stability:
- 9 (80% residual activity); Enterobacter cloacae [Kaushal 2003]

Thermal stability:
- freezing and subfreezing temperatures are severely damaging; Neurospora crassa [Glatzer 1972]
- 30 °C (1 hour, no loss of activity); Leuconostoc lactis [Carroll 1999]
- 37 °C (half-life: 7.5 min, without substrate and cofactors); Neurospora crassa [Kuwana 1975]
- 40 °C (the activity above 40°C is less than 20% and then completely decreases at higher temperatures); Enterococcus faecalis [Lee 2013b]
- 45 °C (15 min, 69% loss of activity, isoenzyme I, slight stimulation of activity of isoenzyme III); Escherichia coli [DeFelice 1978]
- 50 °C (30 min, stable); Serratia marcescens [Yang 1993]
- 50 °C (half-life of recombinant C-terminally His-tagged enzyme is 81 h, comparison with half-lives of mutant enzymes, overview); Bacillus subtilis [Sommer 2015]
- 50-60 °C (at 50°C and 60°C, the enzyme shows a half-life of 81 h and 16 h, respectively); Bacillus subtilis [Sommer 2015]
- 60 °C (30 min, stable); Serratia marcescens [Joo 1998]
- 60 °C (recombinant wild-type enzyme is highly stable up to 100 min, while mutant enzyme loses over 80% activity within 100 min); Thermus thermophilus [Cheng 2016]
- 60 °C (the enzyme remains stable after incubation at 60°C for 90min); Thermus thermophilus [Cheng 2016]
- 65 °C (half-life: 88 seconds); Claviceps purpurea [Maier 1989]
- 65 °C (hlaf-life 5 min); Geobacillus stearothermophilus [Porat 2004]
- 70 °C (half-life: 65 seconds); Claviceps purpurea [Maier 1989]

Stability:
- dialysis causes 38% loss of activity of isoenzyme I, stimulates activity of isoenzyme III; Escherichia coli [DeFelice 1978]
- FAD protects the enzyme during dialysis; Arthrospira platensis [Riccardi 1988]
- glycerol, bovine serum albumin and pyruvate-thiamine diphosphate stabilize; Enterobacter cloacae [Kaushal 2003]
- stabilized by pyruvate, 2-mercaptoethanol or dithiothreitol; Neurospora crassa [Glatzer 1972]
- stirring has detrimental effects on activity. When stirred, both aerobic and anaerobic aliquots lose major portions of their activity at almost the same rate resulting in a time required for the loss of its 50% activity of about 18 h; Thermotoga maritima [Eram 2015]

Storage:
- -20°C or -80°C, not stable; Zea mays [Muhitch 1987]
- -20°C, 20% glycerol, stable for 2 months; Lactococcus lactis [Snoep 1992]
- -20°C, 50 mM phosphate, pH 8, 50% v/v glycerol, 3 weeks, less than 25% loss of activity; Triticum aestivum [Southan 1996]
- -20°C, stable for over 1 month; Neurospora crassa [Kuwana 1975]
- -25°C, no significant loss of activity after 6 months; Claviceps purpurea [Maier 1989]
- -70°C, 21 days, 15% loss of activity of mutant enzyme A122V, less than 1% loss of activity of mutant enzymes W574S and S653N, 3% loss of activity of mutant enzyme W574L; Arabidopsis thaliana [Chang 1998]
- -70°C, 3 weeks, loss of 5% of activity; Pseudomonas sp. [Lang 2011]
- -70°C, 4% loss of activity after 3 weeks with three freeze-thaw cycles, 8% loss of activity after 5 weeks with five freeze-thaw cycles, 9-10% loss of activity after 6 months with no intervening freeze-thaw cycle; Arabidopsis thaliana [Chang 1997a]
- -80°C, concentrated enzyme solution is indefinitely stable; Salmonella enterica subsp. enterica serovar Typhimurium [Schloss 1985]
- 0-4°C, 50 mM potassium phosphate, pH 7.0, 10 mM mercaptoethanol, 1 mM MgCl2, 0.01 mM thiamine diphosphate, 1 month, 20% loss of activity; Pseudomonas aeruginosa [Arfin 1973a]
- 0°C, purified recombinant enzyme, 5 days, 35-40% loss of activity; Thermotoga maritima [Eram 2015]
- 4°C, 10% loss of activity after 3 weeks, 23% loss of activity after 5 weeks; Arabidopsis thaliana [Chang 1997a]
- 4°C, 21 days, 30% loss of activity of mutant enzyme A122V, 6% loss of activity of mutant enzyme W574S, 20% loss of activity of mutant enzyme W574L, 18% loss of activity of mutant enzyme S653N; Arabidopsis thaliana [Chang 1998]
- 4°C, 24 h, 36% loss of activity; Euglena gracilis [Oda 1982]
- 4°C, 3 weeks, loss of 10% of activity; Pseudomonas sp. [Lang 2011]
- 4°C, stable for several days; Escherichia coli [Grimminger 1979]

Oxidation stability:
- 10% O2, 37°C, 30 min, 90% loss of activity; Methanococcus aeolicus, Methanococcus maripaludis [Xing 1987]
- 5% O2, half-life: 35 min; Methanococcus aeolicus [Xing 1994]
- enzyme is not oxygen sensitive; Thermotoga maritima [Eram 2015]
- oxygen-dependent inactivation of the enzyme complexed with thiamine diphosphate, FAD and magnesium acetolactate, no inactivation of the enzyme-FAD complex; Salmonella enterica subsp. enterica serovar Typhimurium [Schloss 1985]

Organic solvents:
- Acetone (the activity decreases to less than 50% in the presence of 15% (v/v) acetone); Enterococcus faecalis [Lee 2013b]
- Acetone (the recombinant enzyme shows a loss of over 50% activity); Enterococcus faecalis [Lee 2013b]
- DMSO (the enzyme exhibits extreme stability in the presence of up to 20% (v/v) DMSO); Enterococcus faecalis [Lee 2013b]
- DMSO (the recombinant enzyme is extremely stable in DMSO); Enterococcus faecalis [Lee 2013b]
- Ethanol (the activity decreases to less than 50% in the presence of 15% (v/v) ethanol and to 7% at 20% (v/v) ethanol); Enterococcus faecalis [Lee 2013b]
- Ethanol (the enzyme retains 50% activity in the presence of 13% (v/v) ethanol); Bacillus subtilis [Sommer 2015]
- Ethanol (the recombinant enzyme shows a loss of over 50% activity); Enterococcus faecalis [Lee 2013b]
- isobutanol (the enzyme retains 50% activity in the presence of 3% (v/v) isobutanol); Bacillus subtilis [Sommer 2015]
- n-Butanol (the enzyme retains 50% activity in the presence of 3% (v/v) n-butanol); Bacillus subtilis [Sommer 2015]

Crystal structure:
- crystal structure analysis; Saccharomyces cerevisiae [McCourt 2005]
- free enzyme and in complex with inhibitors, hanging drop vapor diffusion method, using 1 M sodium potassium tartrate, 0.1 M CHES and 0.1-0.2 M lithium sulfate; Saccharomyces cerevisiae, Arabidopsis thaliana [Garcia 2017a]
- homology modeling of enzyme based on the structure of the yeast enzyme.In the model, the S167 and S506 residues lie near the FAD binding site, while the S539 residue is found near the thiamine diphosphate binding site; Nicotiana tabacum [Yoon 2010]
- in complex with inhibitors N-[(4-methylpyrimidin-2-yl)carbamoyl]-2-nitrobenzenesulfonamide and methyl 2-([(4-methylpyrimidin-2-yl)carbamoyl]sulfamoyl)benzoate, to 3.0 A and 2.8 A resolution, respectively. In both complexes, the inhibitors are bound in the tunnel leading to the active site, such that the sole substituent of the heterocyclic ring is buried deepest and oriented towards the thiamine diphosphate. The cofactor is intact and present most likely as the hydroxylethyl intermediate; Arabidopsis thaliana [Wang 2009]
- in complex with penoxsulam, hanging drop vapor diffusion method, using 1.0 M succinic acid, pH 7.0, 0.1 M HEPES, pH 7.0, and 1% (w/v) PEG monomethyl ether 2000; Arabidopsis thaliana, Saccharomyces cerevisiae [Lonhienne 2018]
- in complex with propoxycarbazone or thiencarbazone methyl, hanging drop vapor diffusion method, using 1.0 M Na/K tartrate, 0.1 M CHES, and 0.19 M (NH4)2SO4. In complex with bispyribac or pyrithiobac, hanging drop vapor diffusion method, using 20% (w/v) PEG 3350 and 0.2 M sodium citrate tribasic dihydrate or 0.2 M potassium citrate tribasic dihydrate; Arabidopsis thaliana [Garcia 2017b]
- in complex with pyruvate; Saccharomyces cerevisiae [Lonhienne 2017b]
- purified enzyme in the presence of thiamine diphosphate and Mg2+, and in a transition state with a 2-lactyl moiety bound to thiamine diphosphate, X-ray diffraction structure determination and analysis at 2.3 A resolution, molecular replacement; Bacillus subtilis [Sommer 2015]
- purified recombinant wild-type and selenomethionine-labeled isozyme AHAS III in complex with valine, hanging drop vapour diffusion method, room temperature, 0.0036 ml of protein solution containing 10-25 mg/ml protein and 0.5 M MgCl2, is mixed with reservoir solution containing 30-40% PEG 400, 0.4-0.6 M MgCl2, 100 mM Tris-HCl, pH 8.5, tetragonal or orthorhombic crystals, X-ray diffraction structure determination and analysis at 1.75-2.5 A resolution; Escherichia coli [Kaplun 2006]
- resolution of the diffraction data for herbicide-AHAS complexes varies between 2.2 A for the chlorsulfuron-bound structure to 2.8 A for the chlorimuron ethyl-bound structure, between 2.5 and 2.9 A for other catalytic subunit-herbicide complexes, overview; Arabidopsis thaliana [Duggleby 2008]
- sitting drop vapor diffusion method, using polyethylene glycol 300 (30%, w/v), CaAc (200 mM), and sodium cacodylate (100 mM, pH 6.5); Bacillus subtilis [Sommer 2015]
- solution NMR studies. The secondary structure of the FAD binding domain of large subunit ilvB is similar to the structure of this domain in the catalytic subunit of yeast AHAS. The regulatory subunit ilvN interacts with ilvBalpha and ilvBbeta domains of the catalytic subunit and not with the ilvBgamma domain. ilvN binds close to the FAD binding site in ilvBbeta and proximal to the intrasubunit ilvBalpha/ilvBbeta domain interface; Escherichia coli [Megha Karanth 2009]

Cloning:
- ALS gene, DNA and amino acid sequence determination and analysis, expression of GST-tagged ALS wild-type and mutant enzymes in Escherichia coli strain JM105. expression in transgenic Oryza sativa var. Nipponbare plants using the Agrobacterium tumefaciens transfection method; Oryza sativa [Kawai 2007]
- cloned into the bacterial expression plasmid pKK233-2, expression in AHAS-deficient Escherichia coli strain MF2000; Arabidopsis thaliana [Singh 1992]
- cloned into the bacterial expression vector pGEX-2T and used to transform Escherichia coli strain pGEX-2T; Nicotiana tabacum [Kil 1998, Chang 1997b]
- cloned into the bacterial expression vector pT7-7 and expressed in Escherichia coli BL21(DE3); Arabidopsis thaliana [Chang 1997a]
- co-expression of acetolactate synthase and omega-transaminase in Escherichia coli; Bacillus subtilis [Yun 2008]
- DNA and amino acid sequence determination and analysis, genotyping; Lactuca serriola [Lu 2007]
- expressed in Corynebacterium glutamicum wild type strain ATCC14067 and its mutant YTW-104; Corynebacterium glutamicum [Liu 2019]
- expressed in Escherichia coli; Brassica napus [Hu 2015]
- expressed in Escherichia coli BL21 (DE3) Rosetta 2 cells; Thermotoga maritima [Eram 2015]
- expressed in Escherichia coli BL21(DE3) cells; Enterococcus faecalis, Mycobacterium tuberculosis, Bacillus licheniformis, Saccharomyces cerevisiae, Arabidopsis thaliana, Anabaena azotica [Lee 2013a, Lee 2013b, Baig 2013, Baig 2014, Lee 2015, Baig 2015, Huo 2018, Garcia 2017a, Zheng 2015]
- expressed in Escherichia coli BL21(DE3) pLys Express and HMS174(DE3) cells; Bacillus subtilis [Sommer 2015]
- expressed in Escherichia coli JM109 cells; Thermus thermophilus [Cheng 2016]
- expressed in Klebsiella pneumoniae KG-rs cells; Klebsiella pneumoniae [Guo 2014]
- expressed in Oryza sativa subsp. japonica variety JD164 and Escherichia coli Rosetta cells; Oryza sativa Indica Group [Piao 2018]
- expression in Escherichia coli; Saccharomyces cerevisiae, Oryza sativa, Mycobacterium tuberculosis, Thermotoga maritima [Poulsen 1989, Kawai 2007, Singh 2011, Eram 2015]
- expression in Escherichia coli BL21; Escherichia coli [Pham 2010]
- expression in Escherichia coli strain DH5alpha; Nicotiana tabacum [Kim 2005]
- expression in Glycine max; Oryza sativa [Tougou 2009]
- expression is considerably higher from a vector that introduces a 50 residue N-terminal fusion containing an oligohistidine sequence on the large subunit; Escherichia coli [Hill 1997]
- expression of the His-tagged catalytic subunit; Mycobacterium tuberculosis [Choi 2006]
- expression of wild-type and mutant enzymes in Escherichia coli strain DH5alpha; Nicotiana tabacum [Karim 2006]
- expression of wild-type and mutant enzymes via shuttle vector pECKA in Escherichia coli and in Corynebacterium glutamicum; Corynebacterium glutamicum [Elisakova 2005]
- expression of wild-type and mutant GST-tagged enzymes in Escherichia coli strain BL21(DE3); Nicotiana tabacum [Le 2005b]
- gene AHAS, expression of the His-tagged enzyme in Escherichia coli strain BL21(DE3), the enzyme contains additional 34 residues, MGSSHHHHHHSSGLVPRGSHMASMTGGQQMGRGS, at the N-terminus; Bacillus anthracis [Choi 2007b]
- gene ahas1 encoding the AHAS catalytic subunit, DNA and amino acid sequence determination and analysis, expression pattern of ahas genes family in sunflower; Helianthus annuus [Ochogavia 2014]
- gene ahas2 encoding the AHAS catalytic subunit, DNA and amino acid sequence determination and analysis, expression pattern of ahas genes family in sunflower; Helianthus annuus [Ochogavia 2014]
- gene ahas3 encoding the AHAS catalytic subunit, DNA and amino acid sequence determination and analysis, expression pattern of ahas genes family in sunflower; Helianthus annuus [Ochogavia 2014]
- gene als or PF0935, DNA and amino acid sequence determination and analysis; Pyrococcus furiosus [Nguyen 2016]
- gene als, amino acid sequence determination and analysis, sequence comparisons; Lactococcus lactis [Zuljan 2014]
- gene als, cloning in Escherichia coli strain DH5alpha; Klebsiella pneumoniae [Guo 2014]
- gene als, DNa and amino acid sequence determination and analysis; Myosoton aquaticum [Liu 2015]
- gene ALS, DNA and amino acid sequence determination and analysis of wild-type and mutant enzymes, the ALS gene exists as a single copy gene in rice and contains no introns; Oryza sativa [Okuzaki 2007]

References:
[Singh 1988a] Singh, B.K.; Stidham, M.A.; Shaner, D.L. Separation and characterization of two forms of acetohydroxy acid synthase from black mexican sweet corn cells (1988), J. Chromatogr., 444, 251-261.
[Singh 1988b] Singh, B.K.; Stidham, M.A.; Shaner, D.L. Assay of acetohydroxyacid synthase (1988), Anal. Biochem., 171, 173-179.
[Riccardi 1988] Riccardi, G.; DeRossi, E.; Nielsen, E.; DeFelice, M. Detection and characterization of acetohydroxy acid synthase in Spirulina platensis (1988), FEMS Microbiol. Lett., 49, 13-17.
[Xing 1987] Xing, R.; Whitman, W.B. Sulfometuron methyl-sensitive and -resistant acetolactate synthases of the archaebacteria Methanococcus spp. (1987), J. Bacteriol., 169, 4486-4492.
[Muhitch 1987] Muhitch, M.J.; Shaner, D.L.; Stidham, M.A. Imidazolinones and acetohydroxyacid synthase from higher plants (1987), Plant Physiol., 83, 451-456.
[Schloss 1985] Schloss, J.V.; VanDyk, D.E.; Vasta, J.F.; Kutny, R.M. Purification and properties of Salmonella typhimurium acetolactate synthase isozyme II from Escherichia coli HB101/pDU9 (1985), Biochemistry, 24, 4952-4959.
[Oda 1982] Oda, Y.; Nakano, Y.; Kitaoka, S. Properties and regulation of valine-sensitive acetolactate synthase from mitochondria of Euglena gracilis (1982), J. Gen. Microbiol., 128, 1211-1216.
[Grimminger 1979] Grimminger, H.; Umbarger, H.E. Acetohydroxy acid synthase I of Escherichia coli: purification and properties (1979), J. Bacteriol., 137, 846-853.
[DeFelice 1978] DeFelice, M.; Squires, C.; Levinthal, M. A comparative study of the acetohydroxy acid synthase isoenzymes of Escherichia coli K-12 (1978), Biochim. Biophys. Acta, 541, 9-17.
[Holtzclaw 1975] Holtzclaw, W.D.; Chapman, L.F Degradative acetolactate synthase of Bacillus subtilis: purification and properties (1975), J. Bacteriol., 121, 917-922.
[Kuwana 1975] Kuwana, H.; Date, M. Solubilization of valine-sensitive acetohydroxy acid synthetase from Neurospora mitochondria (1975), J. Biochem., 77, 257-259.
[Arfin 1973a] Arfin, S.M.; Koziell, D.A. Acetolactate synthase of Pseudomonas aeruginosa I. Purification and allosteric properties (1973), Biochim. Biophys. Acta, 321, 348-355.
[Chin 1973] Chin, N.W.; Trela, J.M. Comparison of acetohydroxy-acid synthetases from two extreme thermophilic bacteria (1973), J. Bacteriol., 114, 674-678.
[McDonald 1973] McDonald, R.A.; Satyanarayana, T.; Kaplan, J.G. Biosynthesis of branched-chain amino acids in Schizosaccharomyces pombe: properties of acetohydroxy acid synthetase (1973), J. Bacteriol., 114, 332-340.
[Glatzer 1972] Glatzer, L.; Eakin, E.; Wagner, R.P. Acetohydroxy acid synthetase with a pH optimum of 7.5 from Neurospora crassa mitochondria: characterization and partial purification (1972), J. Bacteriol., 112, 453-464.
[Chang 1997a] Chang, A.K.; Duggleby, R.G. Expression, purification and characterization of Arabidopsis thaliana acetohydroxyacid synthase (1997), Biochem. J., 327, 161-169.
[Chang 1998] Chang, A.K.; Duggleby, R.G. Herbicide-resistant forms of Arabidopsis thaliana acetohydroxyacid synthase: characterization of the catalytic properties and sensitivity to inhibitors of four defined mutants (1998), Biochem. J., 333, 765-777.
[Hill 1997] Hill, C.H.; Pang, S.S.; Duggleby, R.G. Purification of Escherichia coli acetohydroxyacid synthase isoenzyme II and reconstitution of active enzyme from its individual pure subunits (1997), Biochem. J., 327, 891-898.
[Southan 1996] Southan, M.D.; Copeland, L. Physical and kinetic properties of acetohydroxyacid synthase from wheat leaves (1996), Physiol. Plant., 98, 824-832.
[Singh 1992] Singh, B.; Szamosi, I.; Hand, J.M.; Misra, R. Arabidopsis acetohydroxyacid synthase expressed in Escherichia coli is insensitive to the feedback inhibitors (1992), Plant Physiol., 99, 812-815.
[Kil 1998] Kil, M.W.; Chang, S.I. Expression in Escherichia coli, purification, and characterization of the tobacco sulfonylurea herbicide-resistant recombinant acetolactate synthase and its interaction with the triazolopyrimidine herbicides (1998), J. Biochem. Mol. Biol., 31, 287-295.
[Joo 1998] Joo, H.S.; Kim, S.S. Purification and characterization of the catabolic alpha-acetolactate synthase from Serratia marcescens (1998), J. Biochem. Mol. Biol., 31, 37-43.
[Maier 1989] Maier, W.; Luthra, R.; Gröger, D. Acetohydroxyacid synthase from Claviceps purpurea: partial purification and characterization (1989), J. Basic Microbiol., 29, 483-490.
[Poulsen 1989] Poulsen, C.; Stougaard, P. Purification and properties of Saccharomyces cerevisiae acetolactate synthase from recombinant Escherichia coli (1989), Eur. J. Biochem., 185, 433-439.
[Chang 1997b] Chang, S.I.; Kang, M.K.; Choi, J.D.; Namgoong, S.K. Soluble overexpression in Escherichia coli, and purification and characterization of wild-type recombinant tobacco acetolactate synthase (1997), Biochem. Biophys. Res. Commun., 234, 549-553.
[Xing 1994] Xing, R.; Whitman, W.B. Purification and characterization of the oxygen-sensitive acetohydroxy acid synthase from the archaebacterium Methanococcus aeolicus (1994), J. Bacteriol., 176, 1207-1213.
[Snoep 1992] Snoep, J.L.; Teixeira de Mattos, M.J.; Starrenburg, M.J.C.; Hugenholtz, J. Isolation, characterization, and physiological role of the pyruvate dehydrogenase complex and alpha-acetolactate synthase of Lactococcus lactis subsp. lactis bv. diacetylactis (1992), J. Bacteriol., 174, 4838.-4841.
[Yang 1993] Yang, J.H.; Kim, S.S. Purification and characterization of the valine sensitive acetolactate synthase from Serratia marcescens ATCC 25419 (1993), Biochim. Biophys. Acta, 1157, 178-184.
[Carroll 1999] Carroll, N.M.; Ross, R.P.; Kelly, S.M.; Price, N.C.; Sheehan, D.; Cogan, T.M. Characterization of recombinant acetolactate synthase from Leuconostoc lactis NCW1 (1999), Enzyme Microb. Technol., 25, 61-67.
[Yoon 2003b] Yoon, J.M.; Yoon, M.Y.; Kim, Y.T.; Choi, J.D. Characterization of two forms of acetolactate synthase from barley (2003), J. Biochem. Mol. Biol., 36, 456-461.
[Kaushal 2003] Kaushal, A.; Pabbi, S.; Sharma, P. Characterization of 2,3-butanediol-forming and valine-sensitive alpha-acetolactate synthase of Enterobacter cloacae (2003), World J. Microbiol. Biotechnol., 19, 487-493.
[Elisakova 2005] Elisakova, V.; Patek, M.; Holatko, J.; Nesvera, J.; Leyval, D.; Goergen, J.L.; Delaunay, S. Feedback-resistant acetohydroxy acid synthase increases valine production in Corynebacterium glutamicum (2005), Appl. Environ. Microbiol., 71, 207-213.
[Vinogradov 2005] Vinogradov, M.; Kaplun, A.; Vyazmensky, M.; Engel, S.; Golbik, R.; Tittmann, K.; Uhlemann, K.; Meshalkina, L.; Barak, Z.; Huebner, G.; Chipman, D.M. Monitoring the acetohydroxy acid synthase reaction and related carboligations by circular dichroism spectroscopy (2005), Anal. Biochem., 342, 126-133.
[Lee 2006] Lee, Y.T.; Duggleby, R.G. Mutations in the regulatory subunit of yeast acetohydroxyacid synthase affect its activation by MgATP (2006), Biochem. J., 395, 331-336.
[Vinogradov 2006] Vinogradov, V.; Vyazmensky, M.; Engel, S.; Belenky, I.; Kaplun, A.; Kryukov, O.; Barak, Z.; Chipman, D.M. Acetohydroxyacid synthase isozyme I from Escherichia coli has unique catalytic and regulatory properties (2006), Biochim. Biophys. Acta, 1760, 356-363.
[Wang 2007] Wang, J.G.; Xiao, Y.J.; Li, Y.H.; Ma, Y.; Li, Z.M. Identification of some novel AHAS inhibitors via molecular docking and virtual screening approach (2007), Bioorg. Med. Chem., 15, 374-380.
[Kim 2005] Kim, J.; Choi, J.; Kim, B.; Yoon, M. Characterization of the catalytic properties of recombinant acetohydroxyacid synthase from tobacco (2005), Bull. Korean Chem. Soc., 26, 260-264.
[Le 2005b] Le, D.T.; Choi, J. FAD-independent and herbicide-resistant mutants of tobacco acetohydroxy acid synthase (2005), Bull. Korean Chem. Soc., 26, 916-920.
[Choi 2006] Choi, K.; Noh, K.M.; Choi, J.; Park, J.; Won, H.; Kim, J.; Kim, J.; Yoon, M. Sulfonylurea is a non-competitive inhibitor of acetohydroxyacid synthase from Mycobacterium tuberculosis (2006), Bull. Korean Chem. Soc., 27, 1697-1700.
[Karim 2006] Karim, M.; Shim, M.; Kim, J.; Choi, K.; Kim, J.; Choi, J.; Yoon, M. The catalytic role of the W573 in the mobile loop of recombinant acetohydroxyacid synthase from tobacco (2006), Bull. Korean Chem. Soc., 27, 549-555.
[Choi 2005] Choi, K.J.; Yu, Y.G.; Hahn, H.G.; Choi, J.D.; Yoon, M.Y. Characterization of acetohydroxyacid synthase from Mycobacterium tuberculosis and the identification of its new inhibitor from the screening of a chemical library (2005), FEBS Lett., 579, 4903-4910.
[Kaplun 2006] Kaplun, A.; Vyazmensky, M.; Zherdev, Y.; Belenky, I.; Slutzker, A.; Mendel, S.; Barak, Z.; Chipman, D.M.; Shaanan, B. Structure of the regulatory subunit of acetohydroxyacid synthase isozyme III from Escherichia coli (2006), J. Mol. Biol., 357, 951-963.
[McCourt 2005] McCourt, J.A.; Duggleby, R.G. How an enzyme answers multiple-choice questions (2005), Trends Biochem. Sci., 30, 222-225.
[Choi 2007a] Choi, K.J.; Noh, K.M.; Kim, D.E.; Ha, B.H.; Kim, E.E.; Yoon, M.Y. Identification of the catalytic subunit of acetohydroxyacid synthase in Haemophilus influenzae and its potent inhibitors (2007), Arch. Biochem. Biophys., 466, 24-30.
[Yun 2008] Yun, H.; Kim, B.G. Asymmetric synthesis of (S)-alpha-methylbenzylamine by recombinant Escherichia coli co-expressing omega-transaminase and acetolactate synthase (2008), Biosci. Biotechnol. Biochem., 72, 3030-3033.
[Choi 2007b] Choi, K.; Pham, C.N.; Jung, H.; Han, S.; Choi, J.; Kim, J.; Yoon, M. Expression of acetohydroxyacid synthase from Bacillus anthracis and its potent inhibitors (2007), Bull. Korean Chem. Soc., 28, 1109-1113.
[Yu 2007] Yu, Z.; Niu, C.; Ban, S.; Wen, X.; Xi, Z. Study on structure-activity relationship of mutation-dependent herbicide resistance acetohydroxyacid synthase through 3D-QSAR and mutation (2007), Chin. Sci. Bull., 52, 1929-1941.
[Wang 2009] Wang, J.G.; Lee, P.K.; Dong, Y.H.; Pang, S.S.; Duggleby, R.G.; Li, Z.M.; Guddat, L.W. Crystal structures of two novel sulfonylurea herbicides in complex with Arabidopsis thaliana acetohydroxyacid synthase (2009), FEBS J., 276, 1282-1290.
[Wiegeshoff 2007] Wiegeshoff, F.; Marahiel, M.A. Characterization of a mutation in the acetolactate synthase of Bacillus subtilis that causes a cold-sensitive phenotype (2007), FEMS Microbiol. Lett., 272, 30-34.
[Megha Karanth 2009] Megha Karanth, N.; Mitra, A.; Sarma, S. Solution NMR studies of acetohydroxy acid synthase I: Identification of the sites of inter-subunit interactions using multidimensional NMR methods (2009), J. Mol. Catal. B, 61, 7-13.
[Kawai 2007] Kawai, K.; Kaku, K.; Izawa, N.; Shimizu, T.; Fukuda, A.; Tanaka, Y. A novel mutant acetolactate synthase gene from rice cells, which confers resistance to ALS-inhibiting herbicides (2007), J. Pestic. Sci., 32, 89-98.
[Tougou 2009] Tougou, M.; Yamagishi, N.; Furutani, N.; Kaku, K.; Shimizu, T.; Takahata, Y.; Sakai, J.; Kanematsu, S.; Hidaka, S. The application of the mutated acetolactate synthase gene from rice as the selectable marker gene in the production of transgenic soybeans (2009), Plant Cell Rep., 28, 769-776.
[Okuzaki 2007] Okuzaki, A.; Shimizu, T.; Kaku, K.; Kawai, K.; Toriyama, K. A novel mutated acetolactate synthase gene conferring specific resistance to pyrimidinyl carboxy herbicides in rice (2007), Plant Mol. Biol., 64, 219-224.
[Duggleby 2008] Duggleby, R.G.; McCourt, J.A.; Guddat, L.W. Structure and mechanism of inhibition of plant acetohydroxyacid synthase (2008), Plant Physiol. Biochem., 46, 309-324.
[Lu 2007] Lu, Y.Q.; Baker, J.; Preston, C. The spread of resistance to acetolactate synthase inhibiting herbicides in a wind borne, self-pollinated weed species, Lactuca serriola L. (2007), Theor. Appl. Genet., 115, 443-450.
[Yoon 2010] Yoon, M.; Gedi, V.; Kim, J.; Park, Y.; Kim, D.; Park, E.; Choi, J. Structural and functional evaluation of three well-conserved serine residues in tobacco acetohydroxyacid synthase (2010), Biochimie, 92, 65-70.
[Pham 2010] Pham, N.C.; Moon, J.Y.; Cho, J.H.; Lee, S.J.; Park, J.S.; Kim, D.E.; Park, Y.; Yoon, M.Y. Characterization of acetohydroxyacid synthase I from Escherichia coli K-12 and identification of its inhibitors (2010), Biosci. Biotechnol. Biochem., 74, 2281-2286.
[Lang 2011] Lang, Z.F.; Shen, J.J.; Cai, S.; Zhang, J.; He, J.; Li, S.P. Expression, characterization, and site-directed mutation of a multiple herbicide-resistant acetohydroxyacid synthase (rAHAS) from Pseudomonas sp. Lm10 (2011), Curr. Microbiol., 63, 145-150.
[Singh 2011] Singh, V.; Chandra, D.; Srivastava, B.S.; Srivastava, R. Biochemical and transcription analysis of acetohydroxyacid synthase isoforms in Mycobacterium tuberculosis identifies these enzymes as potential targets for drug development (2011), Microbiology, 157, 29-37.
[Vyazmensky 2000] Vyazmensky, M.; Barak, Z.; Chipman, D.M., Eichler, J. Characterization of acetohydroxy acid synthase activity in the archaeon Haloferax volcanii (2000), Comp. Biochem. Physiol. B Biochem. Mol. Biol., 125, 205-210.
[Lehwald 2010] Lehwald, P.; Richter, M.; Roehr, C.; Liu, H.; Mueller, M. Asymmetric intermolecular crossed aldehyde-ketone condensation through enzymatic carboligation reaction (2010), Angew. Chem. Int. Ed. Engl., 49, 2389-2392.
[Loschonsky 2014a] Loschonsky, S.; Wacker, T.; Waltzer, S.; Giovannini, P.P.; McLeish, M.J.; Andrade, S.L.; Mueller, M. Extended reaction scope of thiamine diphosphate dependent cyclohexane-1,2-dione hydrolase: from C-C bond cleavage to C-C bond ligation (2014), Angew. Chem. Int. Ed. Engl., 53, 14402-14406.
[Eram 2015] Eram, M.; Sarafuddin, B.; Gong, F.; Ma, K. Characterization of acetohydroxyacid synthase from the hyperthermophilic bacterium (2015), Biochem. Biophys. Rep., 4, 89-97.
[Guo 2014] Guo, X.W.; Zhang, Y.H.; Cao, C.H.; Shen, T.; Wu, M.Y.; Chen, Y.F.; Zhang, C.Y.; Xiao, D.G. Enhanced production of 2,3-butanediol by overexpressing acetolactate synthase and acetoin reductase in Klebsiella pneumoniae (2014), Biotechnol. Appl. Biochem., 61, 707-715.
[Lee 2013a] Lee, M.; Lee, S.; Cho, J.; Ryu, S.; Koo, B.; Yoon, M. Role of a highly conserved and catalytically important glutamate-49 in the Enterococcus faecalis acetolactate synthase (2013), Bull. Korean Chem. Soc., 34, 669-672.
[Loschonsky 2014b] Loschonsky, S.; Waltzer, S.; Fraas, S.; Wacker, T.; Andrade, S.L.; Kroneck, P.M.; Mueller, M. Catalytic scope of the thiamine-dependent multifunctional enzyme cyclohexane-1,2-dione hydrolase (2014), ChemBioChem, 15, 389-392.
[Sommer 2015] Sommer, B.; von Moeller, H.; Haack, M.; Qoura, F.; Langner, C.; Bourenkov, G.; Garbe, D.; Loll, B.; Brueck, T. Detailed structure-function correlations of Bacillus subtilis acetolactate synthase (2015), ChemBioChem, 16, 110-118.
[Loschonsky 2014c] Loschonsky, S.; Waltzer, S.; Brecht, V.; Mueller, M. Elucidation of the enantioselective cyclohexane-1,2-dione hydrolase catalyzed formation of (S)-acetoin (2014), ChemCatChem, 6, 969-972.
[Lee 2013b] Lee, S.; Kim, J.; La, I.; Kim, S.; Yoon, M. Characterization of recombinant FAD-independent catabolic acetolactate synthase from Enterococcus faecalis V583 (2013), Enzyme Microb. Technol., 52, 54-59.
[Baig 2013] Baig, I.A.; Gedi, V.; Lee, S.C.; Koh, S.H.; Yoon, M.Y. Role of a highly conserved proline-126 in ThDP binding of Mycobacterium tuberculosis acetohydroxyacid synthase (2013), Enzyme Microb. Technol., 53, 243-249.
[Baig 2014] Baig, I.A.; Moon, J.Y.; Kim, M.S.; Koo, B.S.; Yoon, M.Y. Structural and functional significance of the highly-conserved residues in Mycobacterium tuberculosis acetohydroxyacid synthase (2014), Enzyme Microb. Technol., 58-59, 52-59.
[Lee 2015] Lee, S.C.; Jung, I.P.; Baig, I.A.; Chien, P.N.; La, I.J.; Yoon, M.Y. Mutational analysis of critical residues of FAD-independent catabolic acetolactate synthase from Enterococcus faecalis V583 (2015), Int. J. Biol. Macromol., 72, 104-109.
[Zuljan 2014] Zuljan, F.A.; Repizo, G.D.; Alarcon, S.H.; Magni, C. alpha-Acetolactate synthase of Lactococcus lactis contributes to pH homeostasis in acid stress conditions (2014), Int. J. Food Microbiol., 188, 99-107.
[Nguyen 2016] Nguyen, D.; Lipscomb, G.; Schut, G.; Vaccaro, B.; Basen, M.; Kelly, R.; Adams, M. Temperature-dependent acetoin production by Pyrococcus furiosus is catalyzed by a biosynthetic acetolactate synthase and its deletion improves ethanol production (2016), Metab. Eng., 34, 71-79.
[Liu 2015] Liu, W.; Yuan, G.; Du, L.; Guo, W.; Li, L.; Bi, Y.; Wang, J. A novel Pro197Glu substitution in acetolactate synthase (ALS) confers broad-spectrum resistance across ALS inhibitors (2015), Pestic. Biochem. Physiol., 117, 31-38.
[Ochogavia 2014] Ochogavia, A.C.; Breccia, G.; Vega, T.; Felitti, S.A.; Picardi, L.A.; Nestares, G. Acetohydroxyacid synthase activity and transcripts profiling reveal tissue-specific regulation of ahas genes in sunflower (2014), Plant Sci., 224, 144-150.
[Brosnan 2016] Brosnan, J.T.; Vargas, J.J.; Breeden, G.K.; Grier, L.; Aponte, R.A.; Tresch, S.; Laforest, M. A new amino acid substitution (Ala-205-Phe) in acetolactate synthase (ALS) confers broad spectrum resistance to ALS-inhibiting herbicides (2016), Planta, 243, 149-159.
[Cheng 2016] Cheng, M.; Yoshiyasu, H.; Okano, K.; Ohtake, H.; Honda, K. Redirection of the reaction specificity of a thermophilic acetolactate synthase toward acetaldehyde formation (2016), PLoS ONE, 11, e0146146.
[Porat 2004] Porat, I.; Vinogradov, M.; Vyazmensky, M.; Lu, C.D.; Chipman, D.M.; Abdelal, A.T.; Barak, Z. Cloning and characterization of acetohydroxyacid synthase from Bacillus stearothermophilus (2004), J. Bacteriol., 186, 570-574.
[Hu 2015] Hu, M.; Pu, H.; Long, W.; Gao, J.; Qi, C.; Zhang, J.; Chen, S. Enzymatic characteristics of acetolactate synthase mutant S638N in Brassica napus and its resistance to ALS inhibitor herbicides (2015), Acta Agron. Sin., 41, 1353-1360 .
[Baig 2015] Baig, I.A.; Moon, J.Y.; Lee, S.C.; Ryoo, S.W.; Yoon, M.Y. Development of ssDNA aptamers as potent inhibitors of Mycobacterium tuberculosis acetohydroxyacid synthase (2015), Biochim. Biophys. Acta, 1854, 1338-1350 .
[Huo 2018] Huo, Y.; Zhan, Y.; Wang, Q.; Li, S.; Yang, S.; Nomura, C.T.; Wang, C.; Chen, S. Acetolactate synthase (AlsS) in Bacillus licheniformis WX-02 enzymatic properties and efficient functions for acetoin/butanediol and L-valine biosynthesis (2018), Bioprocess Biosyst. Eng., 41, 87-96 .
[Lonhienne 2017b] Lonhienne, T.; Garcia, M.; Noble, C.; Harmer, J.; Fraser, J.; Williams, C.; Guddat, L. High resolution crystal structures of the acetohydroxyacid synthase-pyruvate complex provide new insights into its catalytic mechanism (2017), ChemistrySelect, 2, 11981-11988 .
[Liu 2019] Liu, Y.; Wang, X.; Zhan, J.; Hu, J. The 138th residue of acetohydroxyacid synthase in Corynebacterium glutamicum is important for the substrate binding specificity (2019), Enzyme Microb. Technol., 129, 109357 .
[Garcia 2017a] Garcia, M.D.; Wang, J.G.; Lonhienne, T.; Guddat, L.W. Crystal structure of plant acetohydroxyacid synthase, the target for several commercial herbicides (2017), FEBS J., 284, 2037-2051 .
[Piao 2018] Piao, Z.; Wang, W.; Wei, Y.; Zonta, F.; Wan, C.; Bai, J.; Wu, S.; Wang, X.; Fang, J. Characterization of an acetohydroxy acid synthase mutant conferring tolerance to imidazolinone herbicides in rice (Oryza sativa) (2018), Planta, 247, 693-703 .
[Garcia 2017b] Garcia, M.D.; Nouwens, A.; Lonhienne, T.G.; Guddat, L.W. Comprehensive understanding of acetohydroxyacid synthase inhibition by different herbicide families (2017), Proc. Natl. Acad. Sci. USA, 114, E1091-E1100 .
[Lonhienne 2018] Lonhienne, T.; Garcia, M.D.; Pierens, G.; Mobli, M.; Nouwens, A.; Guddat, L.W. Structural insights into the mechanism of inhibition of AHAS by herbicides (2018), Proc. Natl. Acad. Sci. USA, 115, E1945-E1954 .
[Zheng 2015] Zheng, P.; Sun, X.; Guo, L.; Shen, J. Cloning, expression, and characterization of an acetolactate synthase (ALS) gene from Anabaena azotica (2015), Process Biochem., 50, 1349-1356 .